DNA repair/recombination ATPase SbcE
KEGG ortholog K29283
Symbol: sbcE
